MNXR131959: glyceraldehyde-3-phosphate dehydrogenase (ferredoxin)

Reaction: D-glyceraldehyde 3-phosphate + 2 Oxidized benzyl viologen + H2O = 2 Reduced benzyl viologen + (2R)-3-phosphoglycerate
Not balanced or not checked.
EC numbers: 1.2.7.6 (glyceraldehyde-3-phosphate dehydrogenase (ferredoxin))

The same reaction in each source database:
- SABIO-RK 13339: D-Glyceraldehyde 3-phosphate + H2O + 2 Oxidized benzyl viologen = 2 H+ + 3-Phospho-D-glycerate + 2 Reduced benzyl viologen
